Regulog: SAM - Chloroflexia
Species: Chloroflexia
Database: RegPrecise 3
Biological process: Methionine biosynthesis
Effector: S-adenosylmethionine
Regulator family: RF00162
Regulator type: RNA regulatory element
Genomes: Herpetosiphon aurantiacus ATCC 23779 (13 genes); Chloroflexus aggregans DSM 9485 (12 genes); Roseiflexus sp. RS-1 (3 genes); Roseiflexus castenholzii DSM 13941 (3 genes); Chloroflexus sp. Y-400-fl (12 genes)

Regulated gene orthologs, most conserved first:
- metY (O-acetylhomoserine sulfhydrylase (EC 2.5.1.49) / O-succinylhomoserine sulfhydrylase (EC 2.5.1.48)): 5 of 5 genomes (Haur_0927, Cagg_0970, RoseRS_1758, Rcas_2040, Chy400_3740)
- metX (Homoserine O-acetyltransferase (EC 2.3.1.31)): 5 of 5 genomes (Haur_0929, Cagg_0969, RoseRS_1759, Rcas_2039, Chy400_3741)
- mtnA (Methylthioribose-1-phosphate isomerase (EC 5.3.1.23)): 3 of 5 genomes (Haur_2349, Cagg_3560, Chy400_3271)
- adk (putative Adenosine kinase (EC 2.7.1.20)): 3 of 5 genomes (Haur_2351, Cagg_3562, Chy400_3269)
- ahcY (Adenosylhomocysteinase (EC 3.3.1.1)): 3 of 5 genomes (Haur_2352, Cagg_3564, Chy400_3267)
- metK (S-adenosylmethionine synthetase (EC 2.5.1.6)): 3 of 5 genomes (Haur_2353, Cagg_3565, Chy400_3266)
- metH (5-methyltetrahydrofolate--homocysteine methyltransferase (EC 2.1.1.13)): 3 of 5 genomes (Haur_2544, RoseRS_0064, Rcas_3878)
- metI (Cystathionine gamma-synthase (EC 2.5.1.48)): 2 of 5 genomes (Cagg_1948, Chy400_1581)
- metF (5,10-methylenetetrahydrofolate reductase (EC 1.5.1.20)): 2 of 5 genomes (Cagg_1947, Chy400_1580)
- map (Methionine aminopeptidase (EC 3.4.11.18)): 2 of 5 genomes (Cagg_1946, Chy400_1579)
- cysH (Phosphoadenylyl-sulfate reductase [thioredoxin] (EC 1.8.4.8) / Adenylyl-sulfate reductase [thioredoxin] (EC 1.8.4.10)): 1 of 5 genomes (Haur_1749)
- sat (Sulfate adenylyltransferase, dissimilatory-type (EC 2.7.7.4)): 1 of 5 genomes (Haur_1748)
- cysC (Adenylylsulfate kinase (EC 2.7.1.25)): 1 of 5 genomes (Haur_1747)
- cysI (Ferredoxin--sulfite reductase, bacillial type (EC 1.8.7.1)): 1 of 5 genomes (Haur_1746)
